Organism: Stenotrophomonas maltophilia (strain R551-3)

Sub-pathway: spermidine from putrescine
Step 1 of 1: Polyamine aminopropyltransferase, gene speE (Smal_3769), UniProt B4SM23, EC 2.5.1.16
  S-adenosyl 3-(methylsulfanyl)propylamine + putrescine = S-methyl-5'-thioadenosine + spermidine + H(+) [RHEA:12721]
  Location: Cytoplasm
  Evidence for the pathway: by sequence model

Pathway: spermidine biosynthesis (amine and polyamine biosynthesis) in Stenotrophomonas maltophilia (strain R551-3).
